MNXR143254: Methyl-H4SPT: coenzyme M methyltransferase

Reaction: 10 5,6,7,8-tetrahydrosarcinapterin [side 1] + 17 Na(+) [side 2] + 10 methyl-coenzyme M [side 1] = 17 Na(+) [side 1] + 10 5-methyltetrahydrosarcinapterin [side 1] + 10 coenzyme M [side 1]
Mass and charge balanced. Transport between compartments.
Compounds:
- 5,6,7,8-tetrahydrosarcinapterin (MNXM1462; chebi:59924), C35H48N7O19P, charge -4, SMILES C[C@@H]1NC2=C(N[C@H]1[C@@H](C)NC1=CC=C(C[C@H](O)[C@H](O)[C@H](O)CO[C@H]3O[C@H](COP(=O)([O-])O[C@@H](CCC(=O)[O-])C(=O)N[C@@H](CCC(=O)[O-])C(=O)[O-])[C@@H](O)[C@H]3O)C=C1)C(=O)NC(N)=N2
- Na(+) (MNXM27; chebi:29101), Na, charge 1, SMILES [Na+]
- methyl-coenzyme M (MNXM671; chebi:58286), C3H7O3S2, charge -1, SMILES CSCCS(=O)(=O)[O-]
- 5-methyltetrahydrosarcinapterin (MNXM38238; chebi:64267), C36H50N7O19P, charge -4, SMILES C[C@@H]1NC2=C(C(=O)NC(N)=N2)N(C)[C@H]1[C@@H](C)NC1=CC=C(C[C@H](O)[C@H](O)[C@H](O)CO[C@H]2O[C@H](COP(=O)([O-])O[C@@H](CCC(=O)[O-])C(=O)N[C@@H](CCC(=O)[O-])C(=O)[O-])[C@@H](O)[C@H]2O)C=C1
- coenzyme M (MNXM399; chebi:58319), C2H5O3S2, charge -1, SMILES O=S(=O)([O-])CCS

The same reaction in each source database:
- BiGG MTSPCMMT: 1.7 Sodium [extracellular] + Tetrahydrosarcinapterin [cytosol] + Methylcoenzyme m [cytosol] = 1.7 Sodium [cytosol] + N5-methyl-tetrahydrosarcinapterin [cytosol] + Coenzyme m [cytosol]
- ModelSEED rxn10576 (Methyl-H4SPT: coenzyme M methyltransferase; MTSPCMMT): 1.7 Na+ [inside] + CoM [inside] + N5-methyl-tetrahydrosarcinapterin [inside] = 1.7 Na+ [outside] + Methyl CoM [inside] + tetrahydrosarcinapterin [inside]
